In Utero Exposure to Second-Hand Smoke Aggravates the Response to Ovalbumin in Adult Mice
In Utero Exposure to Second-Hand Smoke Aggravates the Response to Ovalbumin in Adult Mice. Rui Xiao, et al. Am J Respir Cell Mol Biol. 2013 Dec;49(6):1102-1109. PMC3931120, F7

Ingenuity Pathway Analysis on microarray results identified several significant biological functions (Fx) and canonical pathways (CP) associated with in utero exposure to secondhand smoke in either sex. The color intensity inside each gene symbol and in the right-hand bar inside each bracket is associated with relative fold changes between SOM and AOM (more saturated red = higher degree of up-regulation). The left-hand bar represents relative level of gene up-regulation in SOF versus AOF. Gene abbreviations: Arg1, arginase (liver); Ear11, eosinophil-associated RNase 11; Retnlb, resistin like β; Saa 1/3, serum amyloid A; Selp, selectin (platelet); Serpina3n, serine (or cysteine) peptidase inhibitor, clade A, member 3N; Slc7a2, solute carrier family 7 member 2; Timp1, tissue inhibitor of metalloproteinase 1; Top2a, DNA topoisomerase 2-α; Vcan, versican.

Automatic matches of the figure's words to Homo sapiens gene names (unchecked): TOP2A, CP, AA1, SAA1, CCL24, SELP, CXCL13, VCAN, CCL7
Automatic matches of the figure's words to Mus musculus gene names (unchecked): Top2a, Cp, Saa3, Serpina3n, Saa1, fm, Ccl24, Selp, Cxcl13, Vcan, Ccl7
